# Amino-acid biosynthesis
Organism: Homo sapiens
Source: UniProt keyword, keyword

Members (25):
- ADI1, ALDH18A1, APIP, ASL, ASNS, ASNSD1, ASS1, BCAT1, BCAT2, CBS, CTH, ENOPH1, GOT1, HAO1, MRI1, MTHFD2L, MTR, MTRR, OTC, PHGDH, PSAT1, PSPH, PYCR1, PYCR2, PYCR3